Organism: Macrophomina phaseolina (strain MS6) (Charcoal rot fungus)

Member: Non-reducing polyketide synthase dpmpA, gene dpmpA, UniProt K2QVI8, EC 2.3.1.-
  Function: Non-reducing polyketide synthase; part of the gene cluster that mediates the biosynthesis of diterpenoid pyrones (PubMed:32286350). The first step of the pathway is the synthesis of the alpha-pyrone moiety by the polyketide synthase dpmpA via condensation of one acetyl-CoA starter unit with 3 malonyl-CoA units and 2 methylations (Probable). The alpha-pyrone is then combined with geranylgeranyl pyrophosphate (GGPP) formed by the GGPP synthase dpmpD through the action of the prenyltransferase dpmpC to yield a linear alpha-pyrone diterpenoid (Probable). Subsequent steps in the diterpenoid pyrone biosynthetic pathway involve the decalin core formation, which is initiated by the epoxidation of the C10-C11 olefin by the FAD-dependent oxidoreductase dpmpE, and is followed by a cyclization cascade catalyzed by the terpene cyclase dpmpB (Probable). The short chain dehydrogenase/reductase dpmpG then oxidizes the 8S hydroxy group to a ketone and the short chain dehydrogenase/reductase dpmpH reduces the ketone to the 8R hydroxy group to yield higginsianin B (PubMed:32286350). Higginsianin B is further methylated by the methyltransferase dpmpI to produce the intermediate named FDDP B (PubMed:32286350). The cytochrome P450 monooxygenase dpmpJ then oxidizes the C-26 methyl to primary alcohol, producing the final diterpenoid pyrone with a C-26 primary alcohol on the gamma-pyrone moiety named FDDP C (PubMed:32286350).
  Evidence for the pathway: curator inference (PMID:32286350)
Member: Terpene cyclase dpmpB, gene dpmpB, UniProt K2RU64, EC 4.2.3.-
  Location: Membrane; Multi-pass membrane protein
  Function: Terpene cyclase; part of the gene cluster that mediates the biosynthesis of diterpenoid pyrones (PubMed:32286350). The first step of the pathway is the synthesis of the alpha-pyrone moiety by the polyketide synthase dpmpA via condensation of one acetyl-CoA starter unit with 3 malonyl-CoA units and 2 methylations (Probable). The alpha-pyrone is then combined with geranylgeranyl pyrophosphate (GGPP) formed by the GGPP synthase dpmpD through the action of the prenyltransferase dpmpC to yield a linear alpha-pyrone diterpenoid (Probable). Subsequent steps in the diterpenoid pyrone biosynthetic pathway involve the decalin core formation, which is initiated by the epoxidation of the C10-C11 olefin by the FAD-dependent oxidoreductase dpmpE, and is followed by a cyclization cascade catalyzed by the terpene cyclase dpmpB (Probable). The short chain dehydrogenase/reductase dpmpG then oxidizes the 8S hydroxy group to a ketone and the short chain dehydrogenase/reductase dpmpH reduces the ketone to the 8R hydroxy group to yield higginsianin B (PubMed:32286350). Higginsianin B is further methylated by the methyltransferase dpmpI to produce the intermediate named FDDP B (PubMed:32286350). The cytochrome P450 monooxygenase dpmpJ then oxidizes the C-26 methyl to primary alcohol, producing the final diterpenoid pyrone with a C-26 primary alcohol on the gamma-pyrone moiety named FDDP C (PubMed:32286350).
  Evidence for the pathway: curator inference (PMID:32286350)
Member: Polyprenyl transferase dpmpC, gene dpmpC, UniProt P9WEW7, EC 2.5.1.-
  Cofactors: Mg(2+)
  Location: Membrane; Multi-pass membrane protein
  Function: Polyprenyl transferase; part of the gene cluster that mediates the biosynthesis of diterpenoid pyrones (PubMed:32286350). The first step of the pathway is the synthesis of the alpha-pyrone moiety by the polyketide synthase dpmpA via condensation of one acetyl-CoA starter unit with 3 malonyl-CoA units and 2 methylations (Probable). The alpha-pyrone is then combined with geranylgeranyl pyrophosphate (GGPP) formed by the GGPP synthase dpmpD through the action of the prenyltransferase dpmpC to yield a linear alpha-pyrone diterpenoid (Probable). Subsequent steps in the diterpenoid pyrone biosynthetic pathway involve the decalin core formation, which is initiated by the epoxidation of the C10-C11 olefin by the FAD-dependent oxidoreductase dpmpE, and is followed by a cyclization cascade catalyzed by the terpene cyclase dpmpB (Probable). The short chain dehydrogenase/reductase dpmpG then oxidizes the 8S hydroxy group to a ketone and the short chain dehydrogenase/reductase dpmpH reduces the ketone to the 8R hydroxy group to yield higginsianin B (PubMed:32286350). Higginsianin B is further methylated by the methyltransferase dpmpI to produce the intermediate named FDDP B (PubMed:32286350). The cytochrome P450 monooxygenase dpmpJ then oxidizes the C-26 methyl to primary alcohol, producing the final diterpenoid pyrone with a C-26 primary alcohol on the gamma-pyrone moiety named FDDP C (PubMed:32286350).
  Evidence for the pathway: curator inference (PMID:32286350)
Member: Geranylgeranyl pyrophosphate synthase dpmpD, gene dpmpD, UniProt P9WEW8, EC 2.5.1.-, 2.5.1.1, 2.5.1.29, 2.5.1.10
  isopentenyl diphosphate + dimethylallyl diphosphate = (2E)-geranyl diphosphate + diphosphate [RHEA:22408]
  isopentenyl diphosphate + (2E)-geranyl diphosphate = (2E,6E)-farnesyl diphosphate + diphosphate [RHEA:19361]
  isopentenyl diphosphate + (2E,6E)-farnesyl diphosphate = (2E,6E,10E)-geranylgeranyl diphosphate + diphosphate [RHEA:17653]
  Cofactors: Mg(2+)
  Evidence for the pathway: curator inference (PMID:32286350)
Member: FAD-dependent monooxygenase dpmpE, gene dpmpE, UniProt K2QVI4, EC 1.-.-.-
  Cofactors: FAD
  Location: Membrane; Single-pass membrane protein
  Function: FAD-dependent monooxygenase; part of the gene cluster that mediates the biosynthesis of diterpenoid pyrones (PubMed:32286350). The first step of the pathway is the synthesis of the alpha-pyrone moiety by the polyketide synthase dpmpA via condensation of one acetyl-CoA starter unit with 3 malonyl-CoA units and 2 methylations (Probable). The alpha-pyrone is then combined with geranylgeranyl pyrophosphate (GGPP) formed by the GGPP synthase dpmpD through the action of the prenyltransferase dpmpC to yield a linear alpha-pyrone diterpenoid (Probable). Subsequent steps in the diterpenoid pyrone biosynthetic pathway involve the decalin core formation, which is initiated by the epoxidation of the C10-C11 olefin by the FAD-dependent oxidoreductase dpmpE, and is followed by a cyclization cascade catalyzed by the terpene cyclase dpmpB (Probable). The short chain dehydrogenase/reductase dpmpG then oxidizes the 8S hydroxy group to a ketone and the short chain dehydrogenase/reductase dpmpH reduces the ketone to the 8R hydroxy group to yield higginsianin B (PubMed:32286350). Higginsianin B is further methylated by the methyltransferase dpmpI to produce the intermediate named FDDP B (PubMed:32286350). The cytochrome P450 monooxygenase dpmpJ then oxidizes the C-26 methyl to primary alcohol, producing the final diterpenoid pyrone with a C-26 primary alcohol on the gamma-pyrone moiety named FDDP C (PubMed:32286350).
  Evidence for the pathway: curator inference (PMID:32286350)
Member: Short chain dehydrogenase/reductase dpmpG, gene dpmpG, UniProt K2RLM6, EC 1.1.1.-
  Function: Short chain dehydrogenase/reductase; part of the gene cluster that mediates the biosynthesis of diterpenoid pyrones (PubMed:32286350). The first step of the pathway is the synthesis of the alpha-pyrone moiety by the polyketide synthase dpmpA via condensation of one acetyl-CoA starter unit with 3 malonyl-CoA units and 2 methylations (Probable). The alpha-pyrone is then combined with geranylgeranyl pyrophosphate (GGPP) formed by the GGPP synthase dpmpD through the action of the prenyltransferase dpmpC to yield a linear alpha-pyrone diterpenoid (Probable). Subsequent steps in the diterpenoid pyrone biosynthetic pathway involve the decalin core formation, which is initiated by the epoxidation of the C10-C11 olefin by the FAD-dependent oxidoreductase dpmpE, and is followed by a cyclization cascade catalyzed by the terpene cyclase dpmpB (Probable). The short chain dehydrogenase/reductase dpmpG then oxidizes the 8S hydroxy group to a ketone and the short chain dehydrogenase/reductase dpmpH reduces the ketone to the 8R hydroxy group to yield higginsianin B (PubMed:32286350). Higginsianin B is further methylated by the methyltransferase dpmpI to produce the intermediate named FDDP B (PubMed:32286350). The cytochrome P450 monooxygenase dpmpJ then oxidizes the C-26 methyl to primary alcohol, producing the final diterpenoid pyrone with a C-26 primary alcohol on the gamma-pyrone moiety named FDDP C (PubMed:32286350).
  Evidence for the pathway: experimental (PMID:32286350)
Member: Short chain dehydrogenase/reductase dpmpH, gene dpmpH, UniProt K2RU68, EC 1.1.1.-
  Function: Short chain dehydrogenase/reductase; part of the gene cluster that mediates the biosynthesis of diterpenoid pyrones (PubMed:32286350). The first step of the pathway is the synthesis of the alpha-pyrone moiety by the polyketide synthase dpmpA via condensation of one acetyl-CoA starter unit with 3 malonyl-CoA units and 2 methylations (Probable). The alpha-pyrone is then combined with geranylgeranyl pyrophosphate (GGPP) formed by the GGPP synthase dpmpD through the action of the prenyltransferase dpmpC to yield a linear alpha-pyrone diterpenoid (Probable). Subsequent steps in the diterpenoid pyrone biosynthetic pathway involve the decalin core formation, which is initiated by the epoxidation of the C10-C11 olefin by the FAD-dependent oxidoreductase dpmpE, and is followed by a cyclization cascade catalyzed by the terpene cyclase dpmpB (Probable). The short chain dehydrogenase/reductase dpmpG then oxidizes the 8S hydroxy group to a ketone and the short chain dehydrogenase/reductase dpmpH reduces the ketone to the 8R hydroxy group to yield higginsianin B (PubMed:32286350). Higginsianin B is further methylated by the methyltransferase dpmpI to produce the intermediate named FDDP B (PubMed:32286350). The cytochrome P450 monooxygenase dpmpJ then oxidizes the C-26 methyl to primary alcohol, producing the final diterpenoid pyrone with a C-26 primary alcohol on the gamma-pyrone moiety named FDDP C (PubMed:32286350).
  Evidence for the pathway: experimental (PMID:32286350)
Member: O-methyltransferase dpmpI, gene dpmpI, UniProt K2RGJ8, EC 2.1.1.-
  Function: O-methyltransferase; part of the gene cluster that mediates the biosynthesis of diterpenoid pyrones (PubMed:32286350). The first step of the pathway is the synthesis of the alpha-pyrone moiety by the polyketide synthase dpmpA via condensation of one acetyl-CoA starter unit with 3 malonyl-CoA units and 2 methylations (Probable). The alpha-pyrone is then combined with geranylgeranyl pyrophosphate (GGPP) formed by the GGPP synthase dpmpD through the action of the prenyltransferase dpmpC to yield a linear alpha-pyrone diterpenoid (Probable). Subsequent steps in the diterpenoid pyrone biosynthetic pathway involve the decalin core formation, which is initiated by the epoxidation of the C10-C11 olefin by the FAD-dependent oxidoreductase dpmpE, and is followed by a cyclization cascade catalyzed by the terpene cyclase dpmpB (Probable). The short chain dehydrogenase/reductase dpmpG then oxidizes the 8S hydroxy group to a ketone and the short chain dehydrogenase/reductase dpmpH reduces the ketone to the 8R hydroxy group to yield higginsianin B (PubMed:32286350). Higginsianin B is further methylated by the methyltransferase dpmpI to produce the intermediate named FDDP B (PubMed:32286350). The cytochrome P450 monooxygenase dpmpJ then oxidizes the C-26 methyl to primary alcohol, producing the final diterpenoid pyrone with a C-26 primary alcohol on the gamma-pyrone moiety named FDDP C (PubMed:32286350).
  Evidence for the pathway: experimental (PMID:32286350)
Member: Cytochrome P450 monooxygenase dpmpJ, gene dpmpJ, UniProt K2RLM2, EC 1.-.-.-
  Cofactors: heme
  Location: Membrane; Single-pass membrane protein
  Function: Cytochrome P450 monooxygenase; part of the gene cluster that mediates the biosynthesis of diterpenoid pyrones (PubMed:32286350). The first step of the pathway is the synthesis of the alpha-pyrone moiety by the polyketide synthase dpmpA via condensation of one acetyl-CoA starter unit with 3 malonyl-CoA units and 2 methylations (Probable). The alpha-pyrone is then combined with geranylgeranyl pyrophosphate (GGPP) formed by the GGPP synthase dpmpD through the action of the prenyltransferase dpmpC to yield a linear alpha-pyrone diterpenoid (Probable). Subsequent steps in the diterpenoid pyrone biosynthetic pathway involve the decalin core formation, which is initiated by the epoxidation of the C10-C11 olefin by the FAD-dependent oxidoreductase dpmpE, and is followed by a cyclization cascade catalyzed by the terpene cyclase dpmpB (Probable). The short chain dehydrogenase/reductase dpmpG then oxidizes the 8S hydroxy group to a ketone and the short chain dehydrogenase/reductase dpmpH reduces the ketone to the 8R hydroxy group to yield higginsianin B (PubMed:32286350). Higginsianin B is further methylated by the methyltransferase dpmpI to produce the intermediate named FDDP B (PubMed:32286350). The cytochrome P450 monooxygenase dpmpJ then oxidizes the C-26 methyl to primary alcohol, producing the final diterpenoid pyrone with a C-26 primary alcohol on the gamma-pyrone moiety named FDDP C (PubMed:32286350).
  Evidence for the pathway: experimental (PMID:32286350)

Pathway: terpenoid biosynthesis (secondary metabolite biosynthesis) in Macrophomina phaseolina (strain MS6) (Charcoal rot fungus).
